A mathematical model


Rules and equations
- d(Ca_cyt)/dt = B_i * (INaCa * Acap * C_m / (2 * V_myo * F) - J_cyt_serca + J_leak + Ca_input - J_LTRPN)
- d(LTRPN)/dt = kltrpn_pos * Ca_cyt * (LTRPN_tot - LTRPN) - kltrpn_neg * LTRPN
- d(PLB_dephosph)/dt = kplb_pos * (PLB_tot - PLB_dephosph) - kplb_neg * (CaMKII_reg + PKA_reg)^2 * PLB_dephosph
- d(Ca_serca)/dt = J_cyt_serca - J_serca_sr
- t_modulo = time - floor(time / 1000) * 1000
- V = rest + A * (1 - exp((-t_modulo) / t1))^p * exp((-t_modulo) / t2) * (1 - t_modulo^10 / (A1^10 + t_modulo^10))
- tcalcium = {0 if t_modulo - 1.2 <= 0; otherwise t_modulo - 1.2}
- Ca_input = Ca_amp * (1 - exp((-tcalcium) / Ca_tau1))^Ca_pow * exp((-tcalcium) / Ca_tau2)
- INaCa = kNaCa / ((KmNa^3 + Na_o^3) * (KmCa + Ca_o) * (1 + ksat * exp((eta - 1) * V * F / (R * T)))) * (exp(eta * V * F / (R * T)) * Na_i^3 * Ca_o - exp((eta - 1) * V * F / (R * T)) * Na_o^3 * Ca_cyt)
- EC_50_fwd = (Kmf_PLBKO + Kmf_PLB * PSR * PLB_dephosph / 1) * (1 + 0.27 * CaMKII_reg)
- EC_50_rev = Kmr_PLBKO - Kmr_PLB * PSR * PLB_dephosph / 1
- br_cyt_serca = 1000 * br_serca_sr
- k_cyt_serca = br_cyt_serca * (1 + 0.7 * CaMKII_reg)
- k_serca_cyt = EC_50_fwd^2 * br_cyt_serca
- k_serca_sr = br_serca_sr * (1 + 0.7 * CaMKII_reg)
- k_sr_serca = br_serca_sr / EC_50_rev^2
- J_cyt_serca = k_cyt_serca * Ca_cyt^2 * (SERCA_TOT - Ca_serca) - k_serca_cyt * Ca_serca
- J_serca_sr = k_serca_sr * Ca_serca - k_sr_serca * Ca_NSR^2 * (SERCA_TOT - Ca_serca)
- J_up = J_cyt_serca - J_serca_sr
- B_i = (1 + CaM_tot * Km_CaM / (Km_CaM + Ca_cyt)^2)^(-1)
- J_LTRPN = kltrpn_pos * Ca_cyt * (LTRPN_tot - LTRPN) - kltrpn_neg * LTRPN

Parameters
Acap = 0.0001534; V_myo = 2.584e-05; C_m = 1; F = 96.5; T = 298; R = 8.314; CaM_tot = 24; Km_CaM = 2.38; Ca_o = 1000; Na_o = 140000; Ca_NSR = 760; J_leak = 0.0003
t1 = 0.5; t2 = 200; p = 2; A = 135; A1 = 110; rest = -90; Ca_tau1 = 1.5; Ca_tau2 = 7.5; Ca_pow = 2; Ca_amp = 10; Na_i = 10000; KmNa = 87500
KmCa = 1380; ksat = 0.1; eta = 0.35; kNaCa = 950; SERCA_TOT = 20; CaMKII_reg = 0.1; PKA_reg = 0.1; PSR = 1; Kmf_PLBKO = 0.15; Kmf_PLB = 0.15; Kmr_PLBKO = 2500; Kmr_PLB = 1110
PLB_tot = 1; kplb_pos = 1; kplb_neg = 6.8; br_serca_sr = 0.00625; LTRPN_tot = 70; kltrpn_pos = 0.1; kltrpn_neg = 0.06; Ca_cyt = 0.1; LTRPN = 11; PLB_dephosph = 0.1; Ca_serca = 5

This is Koivumaki2009_SERCAATPase_long (BioModels MODEL1006230105).

Publication: PMID 19414452

This a model from the article:
Modelling sarcoplasmic reticulum calcium ATPase and its regulation in cardiac myocytes.
Koivumaki JT, Takalo J, Korhonen T, Tavi P, Weckstrom M. Philos Transact A Math Phys Eng Sci 2009 Jun 13;367(1896):2181-202 19414452 ,
Abstract:
When developing large-scale mathematical models of physiology, some reduction in complexity is necessarily required to maintain computational efficiency. A prime example of such an intricate cell is the cardiac myocyte. For the predictive power of the cardiomyocyte models, it is vital to accurately describe the calcium transport mechanisms, since they essentially link the electrical activation to contractility. The removal of calcium from the cytoplasm takes place mainly by the Na(+)/Ca(2+) exchanger, and the sarcoplasmic reticulum Ca(2+) ATPase (SERCA). In the present study, we review the properties of SERCA, its frequency-dependent and beta-adrenergic regulation, and the approaches of mathematical modelling that have been used to investigate its function. Furthermore, we present novel theoretical considerations that might prove useful for the elucidation of the role of SERCA in cardiac function, achieving a reduction in model complexity, but at the same time retaining the central aspects of its function. Our results indicate that to faithfully predict the physiological properties of SERCA, we should take into account the calcium-buffering effect and reversible function of the pump. This 'uncomplicated' modelling approach could be useful to other similar transport mechanisms as well.
This model was taken from the CellML repository and automatically converted to SBML.
The original model was: Koivumaki JT, Takalo J, Korhonen T, Tavi P, Weckstrom M. (2009) - version=1.0
The original CellML model was created by:
Geoffrey Nunns
The University of Auckland